MNXR168816: NAD(P)H dehydrogenase (quinone)

Reaction: NADH (MNXM10) + H(+) (MNXM1) + a quinone (MNXM740099) = a quinol (MNXM56807) + NAD(+) (MNXM8)
Mass and charge balanced.
EC numbers: 1.6.5.2 (NAD(P)H dehydrogenase (quinone)); 1.6.5.9 (NADH:ubiquinone reductase (non-electrogenic))

The same reaction in each source database:
- Rhea 46160: a quinone + NADH + H(+) = a quinol + NAD(+)
